# L-valine:2-oxoglutarate aminotransferase
KEGG reaction R01214

## Equation
L-Valine + 2-Oxoglutarate <=> 3-Methyl-2-oxobutanoic acid + L-Glutamate

## Compounds
L-Glutamate (C00025, C5H9NO4)
2-Oxoglutarate (C00026, C5H6O5)
3-Methyl-2-oxobutanoic acid (C00141, C5H8O3)
L-Valine (C00183, C5H11NO2)

## Substrate-product pairs
L-Glutamate / 2-Oxoglutarate (RC00006)
3-Methyl-2-oxobutanoic acid / L-Valine (RC00036)

## Pathways
Valine, leucine and isoleucine degradation (map00280)
Valine, leucine and isoleucine biosynthesis (map00290)
Pantothenate and CoA biosynthesis (map00770)
Glucosinolate biosynthesis (map00966)
Metabolic pathways (map01100)
Biosynthesis of secondary metabolites (map01110)
2-Oxocarboxylic acid metabolism (map01210)
Biosynthesis of amino acids (map01230)
Biosynthesis of cofactors (map01240)

## Modules
Valine/isoleucine biosynthesis, pyruvate => valine / 2-oxobutanoate => isoleucine (M00019)
Pantothenate biosynthesis, valine/L-aspartate => pantothenate (M00119)

## Enzymes
branched-chain-amino-acid transaminase (EC 2.6.1.42)
leucine transaminase (EC 2.6.1.6)

## Orthologs
branched-chain amino acid aminotransferase (ilvE, K00826): human BCAT1, BCAT2; budding yeast BAT1, BAT2; Arabidopsis BCAT-1, BCAT-2, BCAT7, AT1G50110, BCAT3, ATBCAT-5; E. coli ilvE

## Cross-references
RHEA: 24816
